Organism: Homo sapiens
Source: CollecTRI2
Regulator class: DNA-binding transcription factor
Content: signed links from curated resources and from text mining of abstracts (ExTRI2); counts in brackets are statements of an increase or a decrease

Repressed targets (1):
- TLR4 (toll like receptor 4): ExTRI2, TRRUST (0 up, 3 down); PMID 19846881

Regulator: ZNF160 (zinc finger protein 160)
